Type: protein
Organism: Homo sapiens

Curated causal relations that act on it:
1. BMP1 (Bone morphogenetic protein 1) up-regulates the activity of [this protein] by cleavage.
  Evidence (PMID 11283002; Chlorocebus aethiops, COS-7 cell): BMP-1myc Expressed in COS-7 Cells Exhibits Procollagen C-proteinase Activity. Bone morphogenetic protein (BMP)-1, which belongs to the tolloid subgroup of astacin-like zinc metalloproteinases, cleaves the C-propeptides of procollagen at the physiologic site and is, therefore, a procollagen C-proteinase (PCP). Cleavage occurs between a specific alanine or glycine residue (depending on the procollagen chain) and an invariant aspartic acid residue in each of the three chains of procollagen.
2. COLGALT1 (Procollagen galactosyltransferase 1) up-regulates the activity of [this protein] by glycosylation.
  Evidence (PMID 19075007; in vitro): Recombinant GLT25D1 and GLT25D2 enzymes showed a strong galactosyltransferase activity toward various types of collagen and toward the serum mannose-binding lectin MBL, which contains a collagen domain. Amino acid analysis of the products of GLT25D1 and GLT25D2 reactions confirmed the transfer of galactose to hydroxylysine residues.
3. COLGALT2 (Procollagen galactosyltransferase 2) up-regulates the activity of [this protein] by glycosylation.
  Evidence (PMID 19075007; in vitro): Recombinant GLT25D1 and GLT25D2 enzymes showed a strong galactosyltransferase activity toward various types of collagen and toward the serum mannose-binding lectin MBL, which contains a collagen domain. Amino acid analysis of the products of GLT25D1 and GLT25D2 reactions confirmed the transfer of galactose to hydroxylysine residues.
4. MAPK14 (Mitogen-activated protein kinase 14) increases the expression of [this protein] by transcriptional regulation (indirect).
  Evidence (PMID 22298955; Homo sapiens): (tak1) and tak1 binding protein 1 (tab1) play a pivotal role as upstream sig-nal transducers by activating the mkk3-p38 mapk signaling cascade that leads to the induction of type i collagen expression by tgf-beta1.
5. RUNX2 (Runt-related transcription factor 2) increases the expression of [this protein] by transcriptional regulation (indirect).
  Evidence (PMID 11331591; Homo sapiens; Osteoblast-like cell lines): In addition to osteocalcin, cbfa1 regulates expression of several other genes that are activated during osteoblast differentiation, including alkaline phosphatase, a1 and a2 collagen, osteopontin and osteoprotegerin ligand.
6. SMOC1 (SPARC-related modular calcium-binding protein 1) increases the expression of [this protein] by transcriptional regulation (indirect).
  Evidence (PMID 20359165; Homo sapiens): The expression of several osteoblast differentiation markers (ALP, COL1, OPN, ON, BSP and OC) was higher in SMOC1-overexpressing cells than in emptyvector-expressing cells
7. TGFB1 (Transforming growth factor beta-1 proprotein) increases the expression of [this protein] by transcriptional regulation.
  Evidence (PMID 35816922; Homo sapiens, pancreas): [this protein] expression is regulated by upstream genes and the binding of regulatory elements at multiple binding sites upstream of its promoter. During cancer progression, CAFs reorganize and cross-link [this protein], which accumulates and stiffens in the tumor stroma [12], [18]. This process may involve fibrogenic factors, especially transforming growth factor-beta (TGF-β1). Indeed, a TGF-β1 response sequence was identified 174 nucleotides upstream of the [this protein] transcription start site, and was shown to up-regulate [this protein] promoter activity
8. MMP1 (Interstitial collagenase) destabilizes [this protein] by cleavage at Gly776 (IGPPGPAgAPGDKGE).
  Evidence (PMID 17318226; in vitro): In vitro, MMP1 initiates degradation of native fibrillar collagens, crucial components of vertebrate extracellular matrix (ECM), by cleaving the peptide bond between Gly775–Ile776 or Gly775–Lys776 in native type I, II or III collagen molecules3,4.

Regulated entity: COL1A1
Identifier: P02452
Protein name: Collagen alpha-1(I) chain